# YrdX2 regulon

Organism: Rhizobium sp. NGR234
Source: RegPrecise 3
Regulator type: Transcription factor
Size: 1 genes in 1 operons
Method: comparative genomics reconstruction; positions are relative to the first gene's start codon

Regulated operons:
Operon COG5349
  Site: ATGCATACAAT-(6)-AGTGTATGTTA at -132 (score 9.2)
  COG5349 (NGR_c19900): conserved hypothetical protein in cyt c oxidase gene clusters

Regulator family: GntR/MocR
Regulator locus tag: NGR_c19920
Regulog: YrdX2 - Rhizobiales
